Pathway figure: Slt2 Is Required to Activate ER-Stress-Protective Mechanisms through TORC1 Inhibition and Hexosamine Pathway Activation
Paper: Slt2 Is Required to Activate ER-Stress-Protective Mechanisms through TORC1 Inhibition and Hexosamine Pathway Activation. Isabel E. Sánchez-Adriá, et al. J Fungi (Basel). 2022 Feb;8(2):92. PMC8877190, F9
Possible Homo sapiens genes, matched automatically to the figure's text: PSMA1, PSMA2, PSMA3, PSMA4, PSMA5, PSMA6, PSMA7, PSMA8, PSMB1, PSMB10, PSMB2, PSMB3, PSMB4, PSMB5, PSMB6, PSMB7, PSMB8, PSMB9, PSMC1, PSMC2, PSMC3, PSMC4, PSMC5, PSMC6, PSMD1, PSMD10, PSMD11, PSMD12, PSMD13, PSMD14, PSMD2, PSMD3, PSMD4, PSMD5, PSMD6, PSMD7, PSMD8, PSMD9, PSME1, PSME2, PSME3, PSMF1, SEM1, USP5, ATP8A2, HK2, GPI, GNPDA1, AZU1, HDLBP, SLBP, STAM2, HEBP1, CRTC1, HCN2, TRIM3, ERN1, MAP2K1, MAP2K2

Caption: Schematic representation of the ER-stress signaling network and its interaction with Slt2 and the hexosamine pathway. The CWI signaling pathway from the anchored Wsc sensors to the final MAPK Slt2 (see [,,,,,,] as representative reviews) and the metabolic steps from fructose (Fruc) or glucosamine (GlcN) to glucosamine-6-phosphate (GlcN-6P) catalyzed by Gfa1 [] and Hxk2 [,], respectively, are shown. Gfa1 catalyzes the first committed and rate-limiting step of the HBP, which provides UDP-N-acetylglucosamine for, among others, glycosylation and GPI-anchoring of proteins [,]. Tunicamycin exposure induces ER stress by inhibiting the N-glycosylation of proteins [], which triggers a protective response, the UPR, a transcription program mediated by Ire1 and Hac1, that upregulates the transcription of hundreds of genes [,,,], among them GFA1 []. Expression of GFA1 also depends on Slt2 [], which link the CWI and the UPR in providing increased flux through the HBP under ER-stress conditions, a response that reduces the abundance of ER-client proteins. ER-stress also inhibits TORC1 [,], a stress and growth controller [], which downregulates protein homeostasis mediated by autophagy [,] and proteasome [] activities and the bioenergetics response [,], which provides the energy required for protein folding and clearance of protein aggregates under ER stress []. Remarkably, Slt2 is required to both GFA1 expression and TORC1 inhibition in response to ER-stress, which accounts for the strong growth defect of cells devoted of Slt2 in media containing ER-stress-inducers, a phenotype that can be relieved by GFA1 overexpresion or GlcN supplementation. Arrows and bars denote positive and negative interactions, respectively. For additional details, see the text.
